Pathway: L-threonine biosynthesis
Organism: Streptococcus thermophilus (strain ATCC BAA-491 / LMD-9)

Class: Amino-acid biosynthesis

Sub-pathway: L-threonine from L-aspartate
Step 4 of 5: Homoserine kinase, gene thrB (STER_0507), UniProt Q03LY7, EC 2.7.1.39
  L-homoserine + ATP = O-phospho-L-homoserine + ADP + H(+) [RHEA:13985]
  Location: Cytoplasm
  Function: Catalyzes the ATP-dependent phosphorylation of L-homoserine to L-homoserine phosphate.
  Evidence for the pathway: by sequence model
